D-serine + NADP(+) = 2-aminomalonate semialdehyde + NADPH + H(+)
Rhea reaction RHEA:30107

Left side:
- D-serine [D-serine zwitterion]: CHEBI:35247; formula C3H7NO3, charge 0; SMILES [NH3+][C@H](CO)C(=O)[O-]
- NADP(+) [NADP(3−)]: CHEBI:58349; formula C21H25N7O17P3, charge -3; SMILES NC(=O)c1ccc[n+]([C@@H]2O[C@H](COP(=O)([O-])OP(=O)([O-])OC[C@H]3O[C@@H](n4cnc5c(N)ncnc54)[C@H](OP(=O)([O-])[O-])[C@@H]3O)[C@@H](O)[C@H]2O)c1
Right side:
- 2-aminomalonate semialdehyde [L-3-oxoalanine zwitterion]: CHEBI:77662; formula C3H5NO3, charge 0; SMILES [NH3+][C@@H](C=O)C(=O)[O-]
- NADPH [NADPH(4−)]: CHEBI:57783; formula C21H26N7O17P3, charge -4; SMILES NC(=O)C1=CN([C@@H]2O[C@H](COP(=O)([O-])OP(=O)([O-])OC[C@H]3O[C@@H](n4cnc5c(N)ncnc54)[C@H](OP(=O)([O-])[O-])[C@@H]3O)[C@@H](O)[C@H]2O)C=CC1
- H(+) [hydron]: CHEBI:15378; formula H, charge 1; SMILES [H+]
Reaction SMILES (left to right): [NH3+][C@H](CO)C(=O)[O-].NC(=O)C1=CC=C[N+]([C@@H]2O[C@H](COP(=O)([O-])OP(=O)([O-])OC[C@H]3O[C@@H](N4C=NC5=C4N=CN=C5N)[C@H](OP(=O)([O-])[O-])[C@@H]3O)[C@@H](O)[C@H]2O)=C1>>[H]C(=O)[C@H]([NH3+])C(=O)[O-].NC(=O)C1=CN([C@@H]2O[C@H](COP(=O)([O-])OP(=O)([O-])OC[C@H]3O[C@@H](N4C=NC5=C4N=CN=C5N)[C@H](OP(=O)([O-])[O-])[C@@H]3O)[C@@H](O)[C@H]2O)C=CC1.[H+]
Status: approved, chemically balanced.

Literature: PMID:12535615
